Reaction catalysed:
- [molybdopterin-synthase sulfur-carrier protein]-C-terminal Gly-Gly-AMP + S-sulfanyl-L-cysteinyl-[cysteine desulfurase] + AH2 = [molybdopterin-synthase sulfur-carrier protein]-C-terminal-Gly-aminoethanethioate + L-cysteinyl-[cysteine desulfurase] + A + AMP + 2 H(+)
Rhea reactions: [molybdopterin-synthase sulfur-carrier protein]-C-terminal Gly-Gly-AMP + S-sulfanyl-L-cysteinyl-[cysteine desulfurase] + AH2 = [molybdopterin-synthase sulfur-carrier protein]-C-terminal-Gly-aminoethanethioate + L-cysteinyl-[cysteine desulfurase] + A + AMP + 2 H(+) (RHEA:48612)
Cofactors recorded on its proteins: Zn(2+) (38)
Pathways recorded on its proteins:
- tRNA modification; 5-methoxycarbonylmethyl-2-thiouridine-tRNA biosynthesis (38)
- Cofactor biosynthesis; molybdopterin biosynthesis (35)

Swiss-Prot proteins (38 in 36 organisms):
- Aedes aegypti (Yellowfever mosquito) (Culex aegypti): AAEL004607 (Q17CA7)
- Anopheles gambiae (African malaria mosquito): AGAP001737 (Q7PY41)
- Arabidopsis thaliana (Mouse-ear cress): MOCS3 (Q9ZNW0)
- Aspergillus clavatus (strain ATCC 1007 / CBS 513.65 / DSM 816 / NCTC 3887 / NRRL 1 / QM 1276 / 107): uba4 (A1CAZ7)
- Aspergillus fischeri (strain ATCC 1020 / DSM 3700 / CBS 544.65 / FGSC A1164 / JCM 1740 / NRRL 181 / WB 181) (Neosartorya fischeri): uba4 (A1DED8)
- Aspergillus fumigatus (strain ATCC MYA-4609 / CBS 101355 / FGSC A1100 / Af293) (Neosartorya fumigata): uba4 (Q4WV19)
- Aspergillus fumigatus (strain CBS 144.89 / FGSC A1163 / CEA10) (Neosartorya fumigata): uba4 (B0Y0P7)
- Aspergillus nidulans (strain FGSC A4 / ATCC 38163 / CBS 112.46 / NRRL 194 / M139) (Emericella nidulans): uba4 (O59954)
- Aspergillus niger (strain ATCC MYA-4892 / CBS 513.88 / FGSC A1513): uba4 (A2R3H4)
- Aspergillus oryzae (strain ATCC 42149 / RIB 40) (Yellow koji mold): uba4 (Q2TWN3)
- Aspergillus terreus (strain NIH 2624 / FGSC A1156): uba4 (Q0CFD4)
- Bos taurus (Bovine): MOCS3 (A1A4L8)
- Caenorhabditis briggsae: moc-3 (A8WRE3)
- Caenorhabditis elegans: moc-3 (O44510)
- Culex quinquefasciatus (Southern house mosquito) (Culex pungens): CPIJ001621 (B0W377)
- Danio rerio (Zebrafish) (Brachydanio rerio): mocs3 (Q8AWD2)
- Dictyostelium discoideum (Social amoeba): mocs3 (Q55FS0)
- Drosophila ananassae (Fruit fly): Uba4 (B3MLX7)
- Drosophila grimshawi (Hawaiian fruit fly) (Idiomyia grimshawi): Uba4 (B4JBC4)
- Drosophila melanogaster (Fruit fly): Mocs3 (Q9VLJ8)
- Drosophila mojavensis (Fruit fly): Uba4 (B4KI53)
- Drosophila persimilis (Fruit fly): Uba4 (B4GKQ3)
- Drosophila pseudoobscura pseudoobscura (Fruit fly): GA24966 (B5DS72), GA12041 (Q29PG5)
- Drosophila sechellia (Fruit fly): Uba4 (B4HYP0)
- Drosophila virilis (Fruit fly): Uba4 (B4LRB9)
- Drosophila willistoni (Fruit fly): Uba4 (B4N7R4)
- Drosophila yakuba (Fruit fly): Uba4 (B4NXF7)
- Homo sapiens (Human): MOCS3 (O95396)
- Mus musculus (Mouse): Mocs3 (A2BDX3)
- Ogataea parapolymorpha (strain ATCC 26012 / BCRC 20466 / JCM 22074 / NRRL Y-7560 / DL-1) (Yeast) (Hansenula polymorpha): UBA4 (W1QET1)
- Oryza sativa subsp. japonica (Rice): MOCS3 (A3ACF3)
- Pyricularia oryzae (strain 70-15 / ATCC MYA-4617 / FGSC 8958) (Rice blast fungus) (Magnaporthe oryzae): UBA4 (A4RPM5)
- Sclerotinia sclerotiorum (strain ATCC 18683 / 1980 / Ss-1) (White mold) (Whetzelinia sclerotiorum): uba4 (A7F582)
- Sus scrofa (Pig): MOCS3 (A5GFZ6)
- Xenopus laevis (African clawed frog): mocs3 (Q58E95)
- Zea mays (Maize): MOCS3-1 (B6TNK6), MOCS3-2 (B4FAT0)

This is EC 2.8.1.11, molybdopterin synthase sulfurtransferase.
Other names: molybdopterin synthase sulfurylase
Class: Transferases (EC 2.-.-.-) > Transferring sulfur-containing groups (EC 2.8.-.-) > Sulfurtransferases (EC 2.8.1.-)
Comments:
- The enzyme transfers sulfur to form a thiocarboxylate moiety on the C-terminal glycine of the small subunit of EC 2.8.1.12.
- In the human, the reaction is catalyzed by the rhodanese-like C-terminal domain (cf. EC 2.8.1.1) of the MOCS3 protein, a bifunctional protein that also contains EC 2.7.7.80 at the N-terminal domain.
- Formerly EC 2.8.1.n1.
